vitamin D3 24-hydroxylase
KEGG ortholog K07436
Symbol: CYP24A1
EC: 1.14.15.16

## Reactions catalysed
Calcitriol + 2 Reduced adrenal ferredoxin + 2 H+ + Oxygen <=> Calcitetrol + 2 Oxidized adrenal ferredoxin + H2O (R09515)
Calcidiol + 2 Reduced adrenal ferredoxin + 2 H+ + Oxygen <=> Secalciferol + 2 Oxidized adrenal ferredoxin + H2O (R09516)

## Pathways
Steroid biosynthesis (map00100)
Metabolic pathways (map01100)
Parathyroid hormone synthesis, secretion and action (map04928)
MicroRNAs in cancer (map05206)

## Diseases
Hypercalcemia infantile (H01371)

## Functional classification
KEGG Orthology (KO) > Brite Hierarchies > Protein families: metabolism > Cytochrome P450
Enzymes > 1. Oxidoreductases > 1.14  Acting on paired donors, with incorporation or reduction of molecular oxygen > 1.14.15  With reduced iron-sulfur protein as one donor, and incorporation of one atom of oxygen into the other donor > 1.14.15.16  vitamin D3 24-hydroxylase
Cytochrome P450 > Cytochrome P450, animal type > CYP24 family

## Genes in model organisms
Homo sapiens (human): CYP24A1
Mus musculus (house mouse): Cyp24a1
Rattus norvegicus (rat): Cyp24a1
Danio rerio (zebrafish): cyp24a1

## Cross-references
GO: 0008403 0030342

## References
Chen KS et al. Isolation and expression of human 1,25-dihydroxyvitamin D3 24-hydroxylase cDNA. Proc Natl Acad Sci U S A 90:4543-7 (1993) PMID:8506296
Prosser DE and Jones G. Enzymes involved in the activation and inactivation of vitamin D. Trends Biochem Sci 29:664-73 (2004) doi:10.1016/j.tibs.2004.10.005
